Candidate Homo sapiens genes, from OCR of the figure and alias matching: RET, ALK, PTEN, MTOR, BRAF, PAX8, TP53, ARID2

Caption: Molecular alterations of RAI-RTCs. Mutually exclusive BRAF and RAS alterations in the MAPK signaling pathway and gene alterations in RTKs, primarily RET, are often the initial events of thyroid cancer. Other mutational events, for example, the gene alterations in PI3K signaling pathway, disruption of p53 functions, re-express TERT, perturb the SWI-SNF chromatin remodeling complex, etc., drive disease progression (28)
Paper: Systemic treatments for radioiodine-refractory thyroid cancers. Piaohong Chen, et al. Front Endocrinol (Lausanne). 2024;15(NA). PMC11518755, F1
Pathway figure: Molecular alterations of RAI-RTCs
